Pathway figure: The HH signaling pathway
Paper: Hedgehog Signaling during Appendage Development and Regeneration. Bhairab N. Singh, et al. Genes (Basel). 2015 Jun;6(2):417-435. PMC4488672, Figure 2

Caption: Schematic illustration of the HH signaling pathway. HH is a secreted morphogen which acts in an autocrine and paracrine fashion. In the absence of HH morphogen, Patched1 (Ptc1), a transmembrane protein, inhibits Smoothened (Smo) activity. Inhibition of Smo activity by Ptc1 has been hypothesized to involve a second messenger mediated mechanism. In the absence of Smo activity, protein kinase A (PKA) phosphorylates Gli proteins (a downstream target of HH signaling) leading to the generation of repressor Gli (Gli-rep), thereby resulting in inactive HH signaling. The binding of the HH morphogen results in loss of Ptc1 activity and subsequent activation of Smo activity. Activated Smo then transduces the signal, resulting in the activation of Gli2A (Gli-Act) and transcription of downstream targets.
